diphenylpyraline
Homo sapiens, Comparative Toxicogenomics Database, MeSH C009871

Diphenylpyraline results in decreased activity of protein:
- KCNH2 (PMID 28551711)

Interactions in context:
- diphenylpyraline binds to and results in increased activity of HRH1 protein (PMID 1912125)
- diphenylpyraline inhibits the reaction [Pyrilamine binds to HRH1 protein] (PMID 1912125)
